Sarcosine dehydrogenase, mitochondrial (FI21471p1, CG6385-RA, UniProt T2FFP0)

Organism: not recorded

Reactions catalysed:
Sarcosine + Water => Formaldehyde + Glycine